GINS1: pathway-derived functional interactions
Reactome functional interaction network. Organism: Homo sapiens.

GINS1 is functionally linked, without direction, to [same complex, shared input] CDC45, GINS2, GINS3, GINS4, MCM2, MCM3, MCM4, MCM5, MCM6, MCM7.